MNXR120491: reaction in the MetaNetX namespace

Reaction: FADH2 + an aminomalonyl-[L-seryl-carrier protein] + 3 H(+) = FAD + a 2-aminomalonyl semialdehyde-[L-seryl-carrier protein] + H2O
Mass and charge balanced.
Compounds:
- FADH2 (MNXM1105762; chebi:58307), C27H33N9O15P2, charge -2, SMILES CC1=CC2=C(C=C1C)N(C[C@H](O)[C@H](O)[C@H](O)COP(=O)([O-])OP(=O)([O-])OC[C@H]1O[C@@H](N3C=NC4=C3N=CN=C4N)[C@H](O)[C@@H]1O)C1=C(N2)C(=O)NC(=O)N1
- an aminomalonyl-[L-seryl-carrier protein] (MNXM163302; metacycM:Aminomalonyl-PCP), C17H28N4O11PS*2, charge -1, SMILES [*]N[C@@H](COP(=O)([O-])OCC(C)(C)[C@@H](O)C(=O)NCCC(=O)NCCSC(=O)[C@@H]([NH3+])C(=O)[O-])C([*])=O
- H(+) (MNXM1; mnx:PROTON), H, charge 1, SMILES [H+]
- FAD (MNXM1364149; chebi:57692), C27H33N9O15P2, charge 0, SMILES CC1=CC2=C(C=C1C)N(C[C@H](O)[C@H](O)[C@H](O)COP(=O)(O)OP(=O)(O)OC[C@H]1O[C@@H](N3C=NC4=C3N=CN=C4N)[C@H](O)[C@@H]1O)C1=NC(=O)NC(=O)C1=N2
- a 2-aminomalonyl semialdehyde-[L-seryl-carrier protein] (MNXM164421; metacycM:2-aminomalonyl-semialdehyde-PCP), C17H29N4O10PS*2, charge 0, SMILES [*]N[C@@H](COP(=O)([O-])OCC(C)(C)[C@@H](O)C(=O)NCCC(=O)NCCSC(=O)[C@@H]([NH3+])C=O)C([*])=O
- H2O (WATER; mnx:WATER), H2O, charge 0, SMILES [H]O[H]
EC numbers: 1.2.98

The same reaction in each source database:
- MetaCyc RXN-16908: a 2-aminomalonyl semialdehyde-[L-seryl-carrier protein] + H2O + FAD => an aminomalonyl-[L-seryl-carrier protein] + FADH2
- ModelSEED rxn42195: H2O + FAD + 2-aminomalonyl-semialdehyde-PCP = FADH2 + Aminomalonyl-PCP
